Putative saponin biosynthetic pathway from 2,3-oxidosquane in E
Transcriptomic analysis of Siberian ginseng (Eleutherococcus senticosus) to discover genes involved in saponin biosynthesis. Hwan-Su Hwang, et al. BMC Genomics. 2015;16(1):180. PMC4369101, F3

Putative saponin biosynthetic pathway from 2,3-oxidosquane in E. senticosus .
